Transport systems of one family in the Transporter Classification Database (Pore-Forming Toxins (Proteins and Peptides)).

Pore-forming exotoxin A (chain A; ExlA) (Rasper and Merrill 1994; Méré et al., 2005). Pore-formation has been demonstrated (Zalman and Wisnieski 1985). Secretion depends on ExlB, a Two Partner Secretion (TPS; TC# 1.B.20) system, as well as type IV pili. The protein has three domains: an N-terminal hemolyin domain, a central RGD motif domain, and a C-terminal domain required for cell lysis. Pore-formation precedes lysis (Basso et al. 2017). ExlA triggers cadherin cleavage by promoting calcium influx which activates ADAM10 for proteolysis (Reboud et al. 2017). ExlA possesses pore-forming activity and is cytolytic for most human cell types. It belongs to a class of poorly characterized bacterial toxins, sharing a similar protein domain organization and a common secretion pathway (Huber 2022).
  Example: Exotoxin A (ExlA) of Pseudomonas aeruginosa (P11439) [Proteobacteria]
  Substrates: molecule
  Protein: eta (P11439) - Exotoxin A - Pseudomonas aeruginosa (strain ATCC 15692 / DSM 22644 / CIP 104116 / JCM 14847 / LMG 12228 / 1C / PRS 101 / PAO1) - 1 TMS - Cell membrane / Multi-pass membrane protein
  Structures: 1AER, 1DMA, 1IKP, 1IKQ, 1XK9, 1ZM2, 1ZM3, 1ZM4, 1ZM9, 2ZIT, 3B78, 3B82, 3B8H
  PMIDs: 6201861, 10984043, 2885323, 2118903, 2170123, 10600112, 7568123, 8692916

The cholix toxin. The NAD-dependent ADP-ribosyltransferase (ADPRT) catalyzes transfer of the ADP-ribosyl moiety of oxidized NAD onto eukaryotic elongation factor 2 (eEF-2), thus arresting protein synthesis. It may use the eukaryotic pro-low-density lipoprotein receptor-related protein 1 (LRP1) to enter mouse cells, Cholix toxin shares structural and functional properties with Pseudomonas aeruginosa exotoxin A and Corynebacterium diphtheriae diphtheria toxin (Lugo and Merrill 2015).
  Example: Cholix toxin of Vibrio cholera [Proteobacteria]
  Substrates: toxin
  Protein: chxA (Q5EK40) - Cholix toxin - Vibrio cholerae - 1 TMS
  Structures: 2Q5T, 2Q6M, 3ESS, 3KI0, 3KI1, 3KI2, 3KI3, 3KI4, 3KI5, 3KI6, 3KI7, 3NY6, 3Q9O

Exotoxin A of 241 aas
  Example: Exotoxin A of Cystobacter fuscus [Proteobacteria]
  Substrates: toxin
  Protein: S9NZM2 - Exotoxin A (NAD-dependent ADP-ribosyltransferase) - Cystobacter fuscus DSM 2262

Uncharacterzed protein of 679 aas
  Example: UP of Yersinia frederiksenii [Proteobacteria]
  Protein: C4SM37 - Uncharacterized protein - Yersinia frederiksenii ATCC 33641 - 1 TMS

Exotoxin of 806 aas
  Example: Exotoxin of Yersinia similis [Proteobacteria]
  Substrates: toxin
  Protein: W8G2Q2 - Exotoxin - Yersinia similis - 3 TMS

Uncharacterized protein of 698 aas
  Example: UP of Mycobacterium gastri [Actinobacteria]
  Protein: W4I2M7 - Uncharacterized protein - Mycobacterium gastri 'Wayne'

Uncharacterized toxin of 736 aas.
  Example: Toxin of Chloracidobacterium thermophilum
  Substrates: molecule
  Protein: G2LFD9 - Uncharacterized protein - Chloracidobacterium thermophilum (strain B) - 2 TMS

Putative toxin of 937 aa
  Example: Toxin of Blastopirellula marina [Toxin of Blastopirellula marina]
  Substrates: molecule
  Protein: A3ZP39 - Uncharacterized protein - Blastopirellula marina DSM 3645 - 1 TMS

Putative toxin of 679 aas
  Example: Toxin of Gloeocapsa sp. PCC 7428
  Substrates: molecule
  Protein: K9XD23 - Uncharacterized protein - Gloeocapsa sp. PCC 7428

This is The Pseudomonas Exotoxin A (P-ExoA) Family (TC 1.C.73).